Infectious tolerance that depends on a nutrient depleted microenvironment maintained by Treg cells within tissues
Nutrient Sensing via mTOR in T Cells Maintains a Tolerogenic Microenvironment. Duncan Howie, et al. Front Immunol. 2014;5:409. PMC4147234, F1

A model of infectious tolerance that depends on a nutrient depleted microenvironment maintained by Treg cells within tissues. This model proposes that immunological tolerance is maintained within tissues by the localized depletion of nutrients, particularly the essential amino acids (EAA), which are required for the proliferation and effector function of conventional T cells (Tconv). Amino acid depletion is primarily as a result of regulatory T cells (Treg) inducing (1), in dendritic cells (DC) and macrophages (Mϕ), a range of enzymes that catabolize (2) or utilize EAA (examples are shown). This lack of EAA is sensed via the mTOR pathway which, in the presence of TGFβ, encourages the expression of FOXP3, and the induction of further Treg (3). Under conditions of tolerance the intact vasculature maintains a barrier between the blood and the tissues, but if there is inflammation or damage to the vasculature, causing edema, then EAA can leak into the tissues (4) and contribute to a breaking of the tolerant microenvironment.

Automatic matches of the figure's words to Homo sapiens gene names (unchecked): FOXP3, MTOR, TPH1, ARG1, BCAT1, TDH, HDC
